Clofibrate (part 6 of 8)
Mus musculus, Comparative Toxicogenomics Database, MeSH D002994

- PPARA protein affects the reaction [Clofibrate results in increased expression of NOS2 protein] (PMID 16054168)
- [Clofibrate co-treated with Acetaminophen] affects the expression of NPAS1 mRNA (PMID 17585979)
- PPARA affects the reaction [[Clofibrate co-treated with Acetaminophen] affects the expression of NPAS1 mRNA] (PMID 17585979)
- [Clofibrate co-treated with Acetaminophen] affects the expression of NPN2 mRNA (PMID 17585979)
- PPARA affects the reaction [[Clofibrate co-treated with Acetaminophen] affects the expression of NPN2 mRNA] (PMID 17585979)
- [Clofibrate co-treated with Acetaminophen] affects the expression of NPY mRNA (PMID 17585979)
- PPARA affects the reaction [[Clofibrate co-treated with Acetaminophen] affects the expression of NPY mRNA] (PMID 17585979)
- [Clofibrate co-treated with Acetaminophen] affects the expression of NPY5R mRNA (PMID 17585979)
- PPARA affects the reaction [[Clofibrate co-treated with Acetaminophen] affects the expression of NPY5R mRNA] (PMID 17585979)
- PPARA protein affects the reaction [Clofibrate results in increased expression of NQO1 mRNA] (PMID 22496397)
- [Clofibrate co-treated with Acetaminophen] affects the expression of NR0B2 mRNA (PMID 17585979)
- PPARA affects the reaction [[Clofibrate co-treated with Acetaminophen] affects the expression of NR0B2 mRNA] (PMID 17585979)
- [Clofibrate co-treated with Acetaminophen] affects the expression of NR1D1 mRNA (PMID 17585979)
- PPARA affects the reaction [[Clofibrate co-treated with Acetaminophen] affects the expression of NR1D1 mRNA] (PMID 17585979)
- [Clofibrate co-treated with Acetaminophen] affects the expression of NR1D2 mRNA (PMID 17585979)
- PPARA affects the reaction [[Clofibrate co-treated with Acetaminophen] affects the expression of NR1D2 mRNA] (PMID 17585979)
- [Clofibrate co-treated with Acetaminophen] affects the expression of NR1H4 mRNA (PMID 17585979)
- PPARA affects the reaction [[Clofibrate co-treated with Acetaminophen] affects the expression of NR1H4 mRNA] (PMID 17585979)
- [Clofibrate co-treated with Acetaminophen] affects the expression of NRBP2 mRNA (PMID 17585979)
- PPARA affects the reaction [[Clofibrate co-treated with Acetaminophen] affects the expression of NRBP2 mRNA] (PMID 17585979)
- [Clofibrate co-treated with Acetaminophen] affects the expression of NRP1 mRNA (PMID 17585979)
- PPARA affects the reaction [[Clofibrate co-treated with Acetaminophen] affects the expression of NRP1 mRNA] (PMID 17585979)
- [Clofibrate co-treated with Acetaminophen] affects the expression of NRTN mRNA (PMID 17585979)
- PPARA affects the reaction [[Clofibrate co-treated with Acetaminophen] affects the expression of NRTN mRNA] (PMID 17585979)
- [Clofibrate co-treated with Acetaminophen] affects the expression of NT5DC2 mRNA (PMID 17585979)
- PPARA affects the reaction [[Clofibrate co-treated with Acetaminophen] affects the expression of NT5DC2 mRNA] (PMID 17585979)
- [Clofibrate co-treated with Acetaminophen] affects the expression of NUDT1 mRNA (PMID 17585979)
- PPARA affects the reaction [[Clofibrate co-treated with Acetaminophen] affects the expression of NUDT1 mRNA] (PMID 17585979)
- [Clofibrate co-treated with Acetaminophen] affects the expression of NUDT9 mRNA (PMID 17585979)
- PPARA affects the reaction [[Clofibrate co-treated with Acetaminophen] affects the expression of NUDT9 mRNA] (PMID 17585979)
- [Clofibrate co-treated with Acetaminophen] affects the expression of NUP88 mRNA (PMID 17585979)
- PPARA affects the reaction [[Clofibrate co-treated with Acetaminophen] affects the expression of NUP88 mRNA] (PMID 17585979)
- [Clofibrate co-treated with Acetaminophen] affects the expression of NXN mRNA (PMID 17585979)
- PPARA affects the reaction [[Clofibrate co-treated with Acetaminophen] affects the expression of NXN mRNA] (PMID 17585979)
- [Clofibrate co-treated with Acetaminophen] affects the expression of OAT mRNA (PMID 17585979)
- PPARA affects the reaction [[Clofibrate co-treated with Acetaminophen] affects the expression of OAT mRNA] (PMID 17585979)
- [Clofibrate co-treated with Acetaminophen] affects the expression of OAZ3 mRNA (PMID 17585979)
- PPARA affects the reaction [[Clofibrate co-treated with Acetaminophen] affects the expression of OAZ3 mRNA] (PMID 17585979)
- [Clofibrate co-treated with Acetaminophen] affects the expression of OBOX3 mRNA (PMID 17585979)
- PPARA affects the reaction [[Clofibrate co-treated with Acetaminophen] affects the expression of OBOX3 mRNA] (PMID 17585979)
- [Clofibrate co-treated with Acetaminophen] affects the expression of OGFR mRNA (PMID 17585979)
- PPARA affects the reaction [[Clofibrate co-treated with Acetaminophen] affects the expression of OGFR mRNA] (PMID 17585979)
- [Clofibrate co-treated with Acetaminophen] affects the expression of OLR1 mRNA (PMID 17585979)
- PPARA affects the reaction [[Clofibrate co-treated with Acetaminophen] affects the expression of OLR1 mRNA] (PMID 17585979)
- [Clofibrate co-treated with Acetaminophen] affects the expression of OR13C7B mRNA (PMID 17585979)
- PPARA affects the reaction [[Clofibrate co-treated with Acetaminophen] affects the expression of OR13C7B mRNA] (PMID 17585979)
- [Clofibrate co-treated with Acetaminophen] affects the expression of ORM1 mRNA (PMID 17585979)
- PPARA affects the reaction [[Clofibrate co-treated with Acetaminophen] affects the expression of ORM1 mRNA] (PMID 17585979)
- [Clofibrate co-treated with Acetaminophen] affects the expression of ORM2 mRNA (PMID 17585979)
- PPARA affects the reaction [[Clofibrate co-treated with Acetaminophen] affects the expression of ORM2 mRNA] (PMID 17585979)
- [Clofibrate co-treated with Acetaminophen] affects the expression of OS9 mRNA (PMID 17585979)
- PPARA affects the reaction [[Clofibrate co-treated with Acetaminophen] affects the expression of OS9 mRNA] (PMID 17585979)
- [Clofibrate co-treated with Acetaminophen] affects the expression of OTUD7B mRNA (PMID 17585979)
- PPARA affects the reaction [[Clofibrate co-treated with Acetaminophen] affects the expression of OTUD7B mRNA] (PMID 17585979)
- [Clofibrate co-treated with Acetaminophen] affects the expression of OTULINL mRNA (PMID 17585979)
- PPARA affects the reaction [[Clofibrate co-treated with Acetaminophen] affects the expression of OTULINL mRNA] (PMID 17585979)
- [Clofibrate co-treated with Acetaminophen] affects the expression of OXT mRNA (PMID 17585979)
- PPARA affects the reaction [[Clofibrate co-treated with Acetaminophen] affects the expression of OXT mRNA] (PMID 17585979)
- [Clofibrate co-treated with Acetaminophen] affects the expression of PAFAH2 mRNA (PMID 17585979)
- PPARA affects the reaction [[Clofibrate co-treated with Acetaminophen] affects the expression of PAFAH2 mRNA] (PMID 17585979)
- [Clofibrate co-treated with Acetaminophen] affects the expression of PAM mRNA (PMID 17585979)
- PPARA affects the reaction [[Clofibrate co-treated with Acetaminophen] affects the expression of PAM mRNA] (PMID 17585979)
- [Clofibrate co-treated with Acetaminophen] affects the expression of PCK1 mRNA (PMID 17585979)
- Dexamethasone inhibits the reaction [Clofibrate results in increased expression of PCK1 mRNA] (PMID 9518257)
- [Glucose deficiency co-treated with Clofibrate co-treated with Oleic Acid] results in increased expression of PCK1 mRNA (PMID 8536680)
- [Glucose deficiency co-treated with Clofibrate] results in increased expression of PCK1 mRNA (PMID 8536680)
- Mifepristone inhibits the reaction [Dexamethasone inhibits the reaction [Clofibrate results in increased expression of PCK1 mRNA]] (PMID 9518257)
- PPARA affects the reaction [[Clofibrate co-treated with Acetaminophen] affects the expression of PCK1 mRNA] (PMID 17585979)
- [Clofibrate co-treated with Acetaminophen] affects the expression of PCSK4 mRNA (PMID 17585979)
- PPARA affects the reaction [[Clofibrate co-treated with Acetaminophen] affects the expression of PCSK4 mRNA] (PMID 17585979)
- [Clofibrate co-treated with Acetaminophen] affects the expression of PCSK5 mRNA (PMID 17585979)
- PPARA affects the reaction [[Clofibrate co-treated with Acetaminophen] affects the expression of PCSK5 mRNA] (PMID 17585979)
- [Clofibrate co-treated with Acetaminophen] affects the expression of PDCD1 mRNA (PMID 17585979)
- PPARA affects the reaction [[Clofibrate co-treated with Acetaminophen] affects the expression of PDCD1 mRNA] (PMID 17585979)
- [Clofibrate co-treated with Acetaminophen] affects the expression of PDIA5 mRNA (PMID 17585979)
- PPARA affects the reaction [[Clofibrate co-treated with Acetaminophen] affects the expression of PDIA5 mRNA] (PMID 17585979)
- [Clofibrate co-treated with Acetaminophen] affects the expression of PDIA6 mRNA (PMID 17585979)
- PPARA affects the reaction [[Clofibrate co-treated with Acetaminophen] affects the expression of PDIA6 mRNA] (PMID 17585979)
- [Clofibrate co-treated with Acetaminophen] affects the expression of PDK3 mRNA (PMID 17585979)
- PPARA affects the reaction [[Clofibrate co-treated with Acetaminophen] affects the expression of PDK3 mRNA] (PMID 17585979)
- [Clofibrate co-treated with Acetaminophen] affects the expression of PDXK mRNA (PMID 17585979)
- PPARA affects the reaction [[Clofibrate co-treated with Acetaminophen] affects the expression of PDXK mRNA] (PMID 17585979)
- [Clofibrate co-treated with Acetaminophen] affects the expression of PEBP1 mRNA (PMID 17585979)
- PPARA affects the reaction [[Clofibrate co-treated with Acetaminophen] affects the expression of PEBP1 mRNA] (PMID 17585979)
- [Clofibrate co-treated with Acetaminophen] affects the expression of PEMT mRNA (PMID 17585979)
- PPARA affects the reaction [[Clofibrate co-treated with Acetaminophen] affects the expression of PEMT mRNA] (PMID 17585979)
- [Clofibrate co-treated with Acetaminophen] affects the expression of PEX11A mRNA (PMID 17585979)
- PPARA affects the reaction [[Clofibrate co-treated with Acetaminophen] affects the expression of PEX11A mRNA] (PMID 17585979)
- [Clofibrate co-treated with Acetaminophen] affects the expression of PEX11B mRNA (PMID 17585979)
- PPARA affects the reaction [[Clofibrate co-treated with Acetaminophen] affects the expression of PEX11B mRNA] (PMID 17585979)
- [Clofibrate co-treated with Acetaminophen] affects the expression of PEX19 mRNA (PMID 17585979)
- PPARA affects the reaction [[Clofibrate co-treated with Acetaminophen] affects the expression of PEX19 mRNA] (PMID 17585979)
- [Clofibrate co-treated with Acetaminophen] affects the expression of PGM2 mRNA (PMID 17585979)
- PPARA affects the reaction [[Clofibrate co-treated with Acetaminophen] affects the expression of PGM2 mRNA] (PMID 17585979)
- PPARA affects the reaction [Clofibrate results in increased activity of PGS1 protein] (PMID 14594999)
- [Clofibrate co-treated with Acetaminophen] affects the expression of PHB1 mRNA (PMID 17585979)
- PPARA affects the reaction [[Clofibrate co-treated with Acetaminophen] affects the expression of PHB1 mRNA] (PMID 17585979)
- [Clofibrate co-treated with Acetaminophen] affects the expression of PHF23 mRNA (PMID 17585979)
- PPARA affects the reaction [[Clofibrate co-treated with Acetaminophen] affects the expression of PHF23 mRNA] (PMID 17585979)
- [Clofibrate co-treated with Acetaminophen] affects the expression of PIPOX mRNA (PMID 17585979)
- PPARA affects the reaction [[Clofibrate co-treated with Acetaminophen] affects the expression of PIPOX mRNA] (PMID 17585979)
- [Clofibrate co-treated with Acetaminophen] affects the expression of PISD-PS3 mRNA (PMID 17585979)
- PPARA affects the reaction [[Clofibrate co-treated with Acetaminophen] affects the expression of PISD-PS3 mRNA] (PMID 17585979)
- [Clofibrate co-treated with Acetaminophen] affects the expression of PLA2G5 mRNA (PMID 17585979)
- PPARA affects the reaction [[Clofibrate co-treated with Acetaminophen] affects the expression of PLA2G5 mRNA] (PMID 17585979)
- [Clofibrate co-treated with Acetaminophen] affects the expression of PLAC8 mRNA (PMID 17585979)
- PPARA affects the reaction [[Clofibrate co-treated with Acetaminophen] affects the expression of PLAC8 mRNA] (PMID 17585979)
- [Clofibrate co-treated with Acetaminophen] affects the expression of PLEKHA1 mRNA (PMID 17585979)
- PPARA affects the reaction [[Clofibrate co-treated with Acetaminophen] affects the expression of PLEKHA1 mRNA] (PMID 17585979)
- [Clofibrate co-treated with Acetaminophen] affects the expression of PLG mRNA (PMID 17585979)
- PPARA affects the reaction [[Clofibrate co-treated with Acetaminophen] affects the expression of PLG mRNA] (PMID 17585979)
- [Clofibrate co-treated with Acetaminophen] affects the expression of PLIN4 mRNA (PMID 17585979)
- PPARA affects the reaction [[Clofibrate co-treated with Acetaminophen] affects the expression of PLIN4 mRNA] (PMID 17585979)
- [Clofibrate co-treated with Acetaminophen] affects the expression of PLK2 mRNA (PMID 17585979)
- PPARA affects the reaction [[Clofibrate co-treated with Acetaminophen] affects the expression of PLK2 mRNA] (PMID 17585979)
- [Clofibrate co-treated with Acetaminophen] affects the expression of PLK3 mRNA (PMID 17585979)
- PPARA affects the reaction [[Clofibrate co-treated with Acetaminophen] affects the expression of PLK3 mRNA] (PMID 17585979)
- [Clofibrate co-treated with Acetaminophen] affects the expression of PLOD3 mRNA (PMID 17585979)
- PPARA affects the reaction [[Clofibrate co-treated with Acetaminophen] affects the expression of PLOD3 mRNA] (PMID 17585979)
- [Clofibrate co-treated with Acetaminophen] affects the expression of PLS3 mRNA (PMID 17585979)
- PPARA affects the reaction [[Clofibrate co-treated with Acetaminophen] affects the expression of PLS3 mRNA] (PMID 17585979)
- [Clofibrate co-treated with Acetaminophen] affects the expression of PLTP mRNA (PMID 17585979)
- PPARA affects the reaction [[Clofibrate co-treated with Acetaminophen] affects the expression of PLTP mRNA] (PMID 17585979)
- [Clofibrate co-treated with Acetaminophen] affects the expression of PNLIPRP1 mRNA (PMID 17585979)
- PPARA affects the reaction [[Clofibrate co-treated with Acetaminophen] affects the expression of PNLIPRP1 mRNA] (PMID 17585979)
- [Clofibrate co-treated with Acetaminophen] affects the expression of PNP mRNA (PMID 17585979)
- PPARA affects the reaction [[Clofibrate co-treated with Acetaminophen] affects the expression of PNP mRNA] (PMID 17585979)
- [Clofibrate co-treated with Acetaminophen] affects the expression of PNPLA2 mRNA (PMID 17585979)
- PPARA affects the reaction [[Clofibrate co-treated with Acetaminophen] affects the expression of PNPLA2 mRNA] (PMID 17585979)
- [Clofibrate co-treated with Acetaminophen] affects the expression of PNRC2 mRNA (PMID 17585979)
- PPARA affects the reaction [[Clofibrate co-treated with Acetaminophen] affects the expression of PNRC2 mRNA] (PMID 17585979)
- [Clofibrate co-treated with Acetaminophen] affects the expression of POLR2G mRNA (PMID 17585979)
- PPARA affects the reaction [[Clofibrate co-treated with Acetaminophen] affects the expression of POLR2G mRNA] (PMID 17585979)
- [Clofibrate co-treated with Acetaminophen] affects the expression of POLR3K mRNA (PMID 17585979)
- PPARA affects the reaction [[Clofibrate co-treated with Acetaminophen] affects the expression of POLR3K mRNA] (PMID 17585979)
- [Clofibrate co-treated with Acetaminophen] affects the expression of POU2F1 mRNA (PMID 17585979)
- PPARA affects the reaction [[Clofibrate co-treated with Acetaminophen] affects the expression of POU2F1 mRNA] (PMID 17585979)
- Clofibrate binds to and results in increased activity of PPARA protein (PMID 15919853, 20637823, 28973556)
- [Clofibrate co-treated with Acetaminophen] affects the expression of PPARA mRNA (PMID 17585979)
- [Clofibrate co-treated with PPARA protein mutant form] results in increased expression of SLCO1A1 mRNA (PMID 22496397)
- [Clofibrate co-treated with PPARA protein mutant form] results in increased expression of SLCO1A4 mRNA (PMID 22496397)
- [Clofibrate co-treated with PPARA protein mutant form] results in increased expression of SULT1E1 mRNA (PMID 22496397)
- [Clofibrate co-treated with PPARA protein mutant form] results in increased expression of UGT2A3 mRNA (PMID 22496397)
- [Clofibrate co-treated with PPARA protein mutant form] results in increased expression of UGT2B1 mRNA (PMID 22496397)
- [Clofibrate co-treated with PPARA protein mutant form] results in increased expression of UGT2B35 mRNA (PMID 22496397)
- [Clofibrate co-treated with PPARA protein mutant form] results in increased expression of UGT2B36 mRNA (PMID 22496397)
- [Clofibrate co-treated with PPARA protein] results in increased expression of SCD1 mRNA (PMID 8790349)
- [Clofibrate results in increased activity of PPARA protein] which results in increased expression of TRIB3 mRNA (PMID 19593819)
- PPARA affects the reaction [[Clofibrate co-treated with Acetaminophen] affects the expression of PPARA mRNA] (PMID 17585979)
- PPARA affects the reaction [[Clofibrate co-treated with Acetaminophen] affects the expression of PPP1R15A mRNA] (PMID 17585979)
- PPARA affects the reaction [[Clofibrate co-treated with Acetaminophen] affects the expression of PPP1R2 mRNA] (PMID 17585979)
- PPARA affects the reaction [[Clofibrate co-treated with Acetaminophen] affects the expression of PPP2R2A mRNA] (PMID 17585979)
- PPARA affects the reaction [[Clofibrate co-treated with Acetaminophen] affects the expression of PPY mRNA] (PMID 17585979)
- PPARA affects the reaction [[Clofibrate co-treated with Acetaminophen] affects the expression of PRCC mRNA] (PMID 17585979)
- PPARA affects the reaction [[Clofibrate co-treated with Acetaminophen] affects the expression of PRG2 mRNA] (PMID 17585979)
- PPARA affects the reaction [[Clofibrate co-treated with Acetaminophen] affects the expression of PRIM2 mRNA] (PMID 17585979)
- PPARA affects the reaction [[Clofibrate co-treated with Acetaminophen] affects the expression of PRKAB1 mRNA] (PMID 17585979)
- PPARA affects the reaction [[Clofibrate co-treated with Acetaminophen] affects the expression of PRKCSH mRNA] (PMID 17585979)
- PPARA affects the reaction [[Clofibrate co-treated with Acetaminophen] affects the expression of PRKDC mRNA] (PMID 17585979)
- PPARA affects the reaction [[Clofibrate co-treated with Acetaminophen] affects the expression of PRODH2 mRNA] (PMID 17585979)
- PPARA affects the reaction [[Clofibrate co-treated with Acetaminophen] affects the expression of PRRC1 mRNA] (PMID 17585979)
- PPARA affects the reaction [[Clofibrate co-treated with Acetaminophen] affects the expression of PSAP mRNA] (PMID 17585979)
- PPARA affects the reaction [[Clofibrate co-treated with Acetaminophen] affects the expression of PSEN2 mRNA] (PMID 17585979)
- PPARA affects the reaction [[Clofibrate co-treated with Acetaminophen] affects the expression of PSG19 mRNA] (PMID 17585979)
- PPARA affects the reaction [[Clofibrate co-treated with Acetaminophen] affects the expression of PSMA3 mRNA] (PMID 17585979)
- PPARA affects the reaction [[Clofibrate co-treated with Acetaminophen] affects the expression of PSMA4 mRNA] (PMID 17585979)
- PPARA affects the reaction [[Clofibrate co-treated with Acetaminophen] affects the expression of PSMB4 mRNA] (PMID 17585979)
- PPARA affects the reaction [[Clofibrate co-treated with Acetaminophen] affects the expression of PSMB5 mRNA] (PMID 17585979)
- PPARA affects the reaction [[Clofibrate co-treated with Acetaminophen] affects the expression of PSMB7 mRNA] (PMID 17585979)
- PPARA affects the reaction [[Clofibrate co-treated with Acetaminophen] affects the expression of PSMC3 mRNA] (PMID 17585979)
- PPARA affects the reaction [[Clofibrate co-treated with Acetaminophen] affects the expression of PSMD4 mRNA] (PMID 17585979)
- PPARA affects the reaction [[Clofibrate co-treated with Acetaminophen] affects the expression of PTOV1 mRNA] (PMID 17585979)
- PPARA affects the reaction [[Clofibrate co-treated with Acetaminophen] affects the expression of PTPRC mRNA] (PMID 17585979)
- PPARA affects the reaction [[Clofibrate co-treated with Acetaminophen] affects the expression of PTPRD mRNA] (PMID 17585979)
- PPARA affects the reaction [[Clofibrate co-treated with Acetaminophen] affects the expression of PTPRJ mRNA] (PMID 17585979)
- PPARA affects the reaction [[Clofibrate co-treated with Acetaminophen] affects the expression of RAB11A mRNA] (PMID 17585979)
- PPARA affects the reaction [[Clofibrate co-treated with Acetaminophen] affects the expression of RAB23 mRNA] (PMID 17585979)
- PPARA affects the reaction [[Clofibrate co-treated with Acetaminophen] affects the expression of RAB24 mRNA] (PMID 17585979)
- PPARA affects the reaction [[Clofibrate co-treated with Acetaminophen] affects the expression of RAB31 mRNA] (PMID 17585979)
- PPARA affects the reaction [[Clofibrate co-treated with Acetaminophen] affects the expression of RAB3D mRNA] (PMID 17585979)
- PPARA affects the reaction [[Clofibrate co-treated with Acetaminophen] affects the expression of RAB4A mRNA] (PMID 17585979)
- PPARA affects the reaction [[Clofibrate co-treated with Acetaminophen] affects the expression of RAB7-PS1 mRNA] (PMID 17585979)
- PPARA affects the reaction [[Clofibrate co-treated with Acetaminophen] affects the expression of RABAC1 mRNA] (PMID 17585979)
- PPARA affects the reaction [[Clofibrate co-treated with Acetaminophen] affects the expression of RAD51B mRNA] (PMID 17585979)
- PPARA affects the reaction [[Clofibrate co-treated with Acetaminophen] affects the expression of RAET1E mRNA] (PMID 17585979)
- PPARA affects the reaction [[Clofibrate co-treated with Acetaminophen] affects the expression of RASA4 mRNA] (PMID 17585979)
- PPARA affects the reaction [[Clofibrate co-treated with Acetaminophen] affects the expression of RASGRF2 mRNA] (PMID 17585979)
- PPARA affects the reaction [[Clofibrate co-treated with Acetaminophen] affects the expression of RASL2-9 mRNA] (PMID 17585979)
- PPARA affects the reaction [[Clofibrate co-treated with Acetaminophen] affects the expression of RBM8A mRNA] (PMID 17585979)
- PPARA affects the reaction [[Clofibrate co-treated with Acetaminophen] affects the expression of RBP1 mRNA] (PMID 17585979)
- PPARA affects the reaction [[Clofibrate co-treated with Acetaminophen] affects the expression of RCL1 mRNA] (PMID 17585979)
- PPARA affects the reaction [[Clofibrate co-treated with Acetaminophen] affects the expression of RDH16 mRNA] (PMID 17585979)
- PPARA affects the reaction [[Clofibrate co-treated with Acetaminophen] affects the expression of RDH5 mRNA] (PMID 17585979)
- PPARA affects the reaction [[Clofibrate co-treated with Acetaminophen] affects the expression of RECQL5 mRNA] (PMID 17585979)
- PPARA affects the reaction [[Clofibrate co-treated with Acetaminophen] affects the expression of REEP6 mRNA] (PMID 17585979)
- PPARA affects the reaction [[Clofibrate co-treated with Acetaminophen] affects the expression of REG2 mRNA] (PMID 17585979)
- PPARA affects the reaction [[Clofibrate co-treated with Acetaminophen] affects the expression of RELB mRNA] (PMID 17585979)
- PPARA affects the reaction [[Clofibrate co-treated with Acetaminophen] affects the expression of REN1 mRNA] (PMID 17585979)
- PPARA affects the reaction [[Clofibrate co-treated with Acetaminophen] affects the expression of RETSAT mRNA] (PMID 17585979)
- PPARA affects the reaction [[Clofibrate co-treated with Acetaminophen] affects the expression of RGN mRNA] (PMID 17585979)
- PPARA affects the reaction [[Clofibrate co-treated with Acetaminophen] affects the expression of RGS16 mRNA] (PMID 17585979)
- PPARA affects the reaction [[Clofibrate co-treated with Acetaminophen] affects the expression of RHOA mRNA] (PMID 17585979)
- PPARA affects the reaction [[Clofibrate co-treated with Acetaminophen] affects the expression of RHOB mRNA] (PMID 17585979)
- PPARA affects the reaction [[Clofibrate co-treated with Acetaminophen] affects the expression of RHOD mRNA] (PMID 17585979)
- PPARA affects the reaction [[Clofibrate co-treated with Acetaminophen] affects the expression of RHOU mRNA] (PMID 17585979)
- PPARA affects the reaction [[Clofibrate co-treated with Acetaminophen] affects the expression of RMDN3 mRNA] (PMID 17585979)
- PPARA affects the reaction [[Clofibrate co-treated with Acetaminophen] affects the expression of RNASE1 mRNA] (PMID 17585979)
- PPARA affects the reaction [[Clofibrate co-treated with Acetaminophen] affects the expression of RNASEH2B mRNA] (PMID 17585979)
- PPARA affects the reaction [[Clofibrate co-treated with Acetaminophen] affects the expression of RNASET2A mRNA] (PMID 17585979)
- PPARA affects the reaction [[Clofibrate co-treated with Acetaminophen] affects the expression of RNF11 mRNA] (PMID 17585979)
- PPARA affects the reaction [[Clofibrate co-treated with Acetaminophen] affects the expression of RNF19A mRNA] (PMID 17585979)
- PPARA affects the reaction [[Clofibrate co-treated with Acetaminophen] affects the expression of RNPEPL1 mRNA] (PMID 17585979)
- PPARA affects the reaction [[Clofibrate co-treated with Acetaminophen] affects the expression of RNPEP mRNA] (PMID 17585979)
- PPARA affects the reaction [[Clofibrate co-treated with Acetaminophen] affects the expression of ROGDI mRNA] (PMID 17585979)
- PPARA affects the reaction [[Clofibrate co-treated with Acetaminophen] affects the expression of RORA mRNA] (PMID 17585979)
- PPARA affects the reaction [[Clofibrate co-treated with Acetaminophen] affects the expression of RPL15 mRNA] (PMID 17585979)
- PPARA affects the reaction [[Clofibrate co-treated with Acetaminophen] affects the expression of RPL27A mRNA] (PMID 17585979)
- PPARA affects the reaction [[Clofibrate co-treated with Acetaminophen] affects the expression of RPL36 mRNA] (PMID 17585979)
- PPARA affects the reaction [[Clofibrate co-treated with Acetaminophen] affects the expression of RPL37A mRNA] (PMID 17585979)
- PPARA affects the reaction [[Clofibrate co-treated with Acetaminophen] affects the expression of RPL8 mRNA] (PMID 17585979)
- PPARA affects the reaction [[Clofibrate co-treated with Acetaminophen] affects the expression of RPS16 mRNA] (PMID 17585979)
- PPARA affects the reaction [[Clofibrate co-treated with Acetaminophen] affects the expression of RPS23 mRNA] (PMID 17585979)
- PPARA affects the reaction [[Clofibrate co-treated with Acetaminophen] affects the expression of RPS6KC1 mRNA] (PMID 17585979)
- PPARA affects the reaction [[Clofibrate co-treated with Acetaminophen] affects the expression of RRAS mRNA] (PMID 17585979)
- PPARA affects the reaction [[Clofibrate co-treated with Acetaminophen] affects the expression of RRM2B mRNA] (PMID 17585979)
- PPARA affects the reaction [[Clofibrate co-treated with Acetaminophen] affects the expression of RSL1D1 mRNA] (PMID 17585979)
- PPARA affects the reaction [[Clofibrate co-treated with Acetaminophen] affects the expression of RTL8B mRNA] (PMID 17585979)
- PPARA affects the reaction [[Clofibrate co-treated with Acetaminophen] affects the expression of RTN4 mRNA] (PMID 17585979)
- PPARA affects the reaction [[Clofibrate co-treated with Acetaminophen] affects the expression of S100A10 mRNA] (PMID 17585979)
- PPARA affects the reaction [[Clofibrate co-treated with Acetaminophen] affects the expression of S100A13 mRNA] (PMID 17585979)
- PPARA affects the reaction [[Clofibrate co-treated with Acetaminophen] affects the expression of S100A3 mRNA] (PMID 17585979)
- PPARA affects the reaction [[Clofibrate co-treated with Acetaminophen] affects the expression of SAA4 mRNA] (PMID 17585979)
- PPARA affects the reaction [[Clofibrate co-treated with Acetaminophen] affects the expression of SAMM50 mRNA] (PMID 17585979)
- PPARA affects the reaction [[Clofibrate co-treated with Acetaminophen] affects the expression of SAT1 mRNA] (PMID 17585979)
- PPARA affects the reaction [[Clofibrate co-treated with Acetaminophen] affects the expression of SBP mRNA] (PMID 17585979)
- PPARA affects the reaction [[Clofibrate co-treated with Acetaminophen] affects the expression of SCARB2 mRNA] (PMID 17585979)
